SRPRB: innate immunity interactions
Curated in InnateDB. Organism: Homo sapiens.

- ADRB2 interacts with SRPRB (physical association). coimmunoprecipitation, epithelial cell, embryonic kidney cell line, PMID 23798571; affinity chromatography technology, PMID 23798571